EC 2.7.7.49: RNA-directed DNA polymerase (BRENDA) (part 5 of 10)
Reaction: a 2'-deoxyribonucleoside 5'-triphosphate + DNAn = diphosphate + DNAn+1
Variants in Human immunodeficiency virus 1: Q151A (severe reduction in the polymerase activity withoput any significant effect on the affinity for dNTP substrate. The mutant is nearly devoid of diphosphorolytic activity on a RNA/primer-binding-site template-primer) [Kaushik 1997]; D67N/K70R/T215Y/K219Q (mutation results in a 1.5fold decrease in the rate constant for polymerization and a 2.5fold decrease in the equilibrium dissociation constant for 3'-azido-3'-deoxythymidine 5'-triphosphate compared to wild-type enzyme. These values translate into a 4fold decrease in selectivity for 3'-azido-3'-deoxythymidine 5'-monophosphate incorporation ba the mutant enzyme as compared to wild-type enzyme for RNA dependent DNA replication. No such decrease in selectivity is detected for DNA dependent replication) [Kerr 1997]; A114G (mutant enzyme retains significant DNA polymerase activity. 5-6fold increase in the ability of the enzyme to discriminate against ddNTPs) [Cases-Gonzalez 2005]; A114S (mutant enzyme retains significant DNA polymerase activity, enzyme shows wild-type ddNTP/dNTP discrimination efficiency) [Cases-Gonzalez 2005]; A114T (mutant enzyme shows very low catalytic efficiency in nucleotide incorporation assays, due to the high KM-values for dNTP. Decreased susceptibility to AZTTP when poly(rA)/(dT)16 is used as substrate) [Cases-Gonzalez 2005]; A114V (mutant enzyme shows very low catalytic efficiency in nucleotide incorporation assays, due to the high KM-values for dNTP. Decreased susceptibility to AZTTP when poly(rA)/(dT)16 is used as substrate, enzyme shows wild-type ddNTP/dNTP discrimination efficiency) [Cases-Gonzalez 2005]; Q151N (reduced dNTP binding affinity, mutant loses the interaction with the 3'-OH of the incoming dTTP, mutant enzyme binds to AZTTP 12 times more tightly than to dTTP) [Jamburuthugoda 2005]; V148I (reduced dNTP binding affinity, mutation V148I disrupts positioning of Q151 for interaction with the 3'-OH of the incoming dTTP, mutant enzyme binds to AZTTP 18 times more tightly than to dTTP) [Jamburuthugoda 2005]; K65R (exhibits an 8-fold resistance to ddATP. 22fold decrease of the catalytic rate constant) [Deval 2004]; K65R/L74V (84fold decrease of the catalytic rate constant. Virus replication capacity is severely impaired relative to wild-type enzyme. Poor ability of K65R/L74V RT to use natural nucleotides relative to wild-type enzyme: 15% that of wild-type enzyme for dATP, 36% for dGTP, 50% for dTTP, and 25% for dCTP) [Deval 2004]
Variants in Human immunodeficiency virus 1: K103N (mutation shows only moderate effects on either polymerase or RNAse H inhibitory potencies of GW8248 and TMC-125. IC50 for nevirapine is strongly enhanced. 1.6fold decrease in IC50-value for capravirine, 18.8fold increase in IC50-value for efavirenz) [Hang 2007]; K103N/Y181C (mutation shows only moderate effects on either polymerase or RNAse H inhibitory potencies of GW8248 and TMC-125. IC50 for nevirapine is strongly enhanced. 1.3fold increase in IC50-value for capravirine, 21.8fold increase in IC50-value for efavirenz) [Hang 2007]; Y181C (mutation shows only moderate effects on either polymerase or RNAse H inhibitory potencies of GW8248 and TMC-125. IC50 for nevirapine is strongly enhanced. 2.1fold increase in IC50-value for capravirine, IC50 for efavirenz is nearly identical to wild-type value) [Hang 2007]; Y188L (mutation shows only moderate effects on either polymerase or RNAse H inhibitory potencies of GW8248 and TMC-125. IC50 for nevirapine is strongly enhanced. 47.8fold increase in IC50-value for capravirine, 58fold increase in IC50-value for efavirenz) [Hang 2007]; I132A (mutation confers low-level resistance to nevirapine and delavirdine) [Nissley 2007]; I132M (mutation confers high-level resistance to nevirapine and delavirdine (more than 10fold) and low-level resistance (about 2fold) to efavirenz) [Nissley 2007]; I135A (mutation confers high level resistance to nevirapine and delavirdine, but not to efavirenz) [Nissley 2007]; I135M (mutation confers low-level resistance (about 2fold) to nevirapine, delavirdine and efavirenz) [Nissley 2007]; N136A (mutant enzyme with very low reverse transcriptase activity) [Nissley 2007]; N137A (mutation confers no resistance to nevirapine, delavirdine and efavirenz) [Nissley 2007]; P140A (mutant enzyme with very low reverse transcriptase activity) [Nissley 2007]; T139A (mutant enzyme with very low reverse transcriptase activity) [Nissley 2007]; T139V (mutation confers no resistance to nevirapine, delavirdine and efavirenz) [Nissley 2007]; Y1152-naphthyl-Tyr (mutant of the p66 subunit of reverse transcriptase reconstituted with wild-type p51 subunit. Mutant enzyme inefficiently incorporates dCTP at low concentrations and is kinetically slower with all dCTP analogues tested. 5fold less efficient for dCTP incorporation and 15fold less efficient for 2',3'-dideoxy-CTP incorporation compared to the wild-type enzyme) [Klarmann 2007]; Y115aminomethyl-Phe (mutant of the p66 subunit of reverse transcriptase reconstituted with wild-type p51 subunit. Mutant enzyme incorporates dCTP more efficiently than the wild-type and is resistant to the chain terminator (-)-beta-2',3'-dideoxy-3'-thiacytidine triphosphate when examined in a steady-state fidelity assay. Mutant enzyme incorporates very little 3TCMP, even when the concentration of the chain terminator was 100times that of the dCTP) [Klarmann 2007]
Variants in Human immunodeficiency virus 1: Q151N (mutant is catalytically active only at high dNTP concentrations because of its reduced dNTP binding affinity. The modified HIV-1 vector harboring the Q151N mutant reverse transcriptase preferentially transduces tumor cells containing higher cellular dNTP concentrations than primary cells (e.g. human lung fibroblasts and human keratinocytes). The wild type HIV-1 vector transduces both human lung fibroblasts and tumor cells. The Q151N vector fails to transduce human lung fibroblasts and keratinocytes but efficiently transduces tumor cells. Pretreatment of human lung fibroblasts with deoxynucleosides, which increase cellular dNTP pools, enables the mutant vector to transduce human lung fibroblasts, suggesting that the transduction failure of the RT mutant vector to primary cells is because of inefficient reverse transcription in low cellular dNTP environments) [Jamburuthugoda 2006]; G190V (mutant with high level of resistance to efavirenz and nevirapine) [Arora 2008]; K101R (non-nucleoside reverse transcriptase inhibitor resistance mutation) [Arora 2008]; K103R (non-nucleoside reverse transcriptase inhibitor resistance mutation) [Arora 2008]; M230D (non-nucleoside reverse transcriptase inhibitor resistance mutation) [Arora 2008]; M230N (non-nucleoside reverse transcriptase inhibitor resistance mutation) [Arora 2008]; V197I (non-nucleoside reverse transcriptase inhibitor resistance mutation) [Arora 2008]; K65R (mutant maintains a susceptibility to GS-9148 that is similar to wild type enzyme) [Boojamra 2008]; M184V (mutant maintains a susceptibility to GS-9148 that is similar to wild type enzyme) [Boojamra 2008]; K103N (site-directed mutagenesis, the DNA polymerase function of the enzyme is sensitive to alizarine inhibitors like the wild-type enzyme) [Esposito 2011]; Y181C (site-directed mutagenesis, the DNA polymerase function of the enzyme is insensitive to alizarine inhibitors) [Esposito 2011]; K65R (a HIV-1 O RT variant that shows increased fidelity and stability compared to the wild-type enzyme) [Konishi 2013]; K65R/V75I (a HIV-1 O RT variant that shows increased fidelity and stability compared to the wild-type enzyme) [Konishi 2013]; R78A (a HIV-1 O RT variant that shows increased fidelity and stability compared to the wild-type enzyme) [Konishi 2013]; K65R (site-directed mutagenesis) [Kim 2012, Herman 2012]; K103N (site-directed mutagenesis) [Kennedy-Smith 2010]; Y181C (site-directed mutagenesis) [Kennedy-Smith 2010]
Variants in Human immunodeficiency virus 1: L74V (site-directed mutagenesis) [Herman 2012]; M184V (site-directed mutagenesis) [Herman 2012]; Q151M (site-directed mutagenesis) [Herman 2012]; M184V (the fidelity of DNA polymerization of the mutant HIV-1 RT is significantly higher than that of wild-type enzyme) [Xu 2010]; E478Q (polymerization activity of mutant E478Q that inactivates the RNase H catalytic site is much more sensitive to efavirenz than the wild type) [Muchiri 2013]; K101E/G190S/M41lL/T215Y (patient isolate. Efavirenz stimulates the RNase H of an reverse transcriptase from a patient-derived virus that is highly resistant and grows more rapidly in the presence of low concentrations of efavirenz) [Muchiri 2013]; the isolated RNase H domain of HIV-1 reverse transcriptase is inactive. Two chimeric proteins, carrying the hybrid binding domain of either Thermotoga maritima RNase H1 or Geobacillus stearothermophilus RNase H2 bind to RNA/DNA hybrids more strongly than the RNase H domain of HIV and exhibit enzymatic activity in the presence of Mn2+ ions. Activity in the presence of Mg2+ ions is very weak or absent [Permanasari 2015]; K103N (clinically important mutant) [Stanton 2016]; Y181C (clinically important mutant) [Stanton 2016]
Subunits in Human immunodeficiency virus 1: heterodimer (consists of p66 and p51 subunits) [Basu 2008]; heterodimer (1 * 66000 + 1 * 51000, the p66 subunit is composed of a DNA polymerase domain and an RNase H domain, whereas the p51 subunit contains only the polymerase domain) [Abbink 2008]; dimer (1 * 66000 + 1 * 51000 or 2 * 66000 or 2 * 51000) [Konishi 2013]; HIV-1 RT exists as a heterodimer as well as a homodimer [Konishi 2013]; dimer (while the biologically relevant form of RT is the p66-p51 heterodimer, two recombinant homodimer forms of RT, p66-p66 and p51p51, are also catalytically active) [Marko 2013]; dimer (1 * 66000 + 1 * 51000, SDS-PAGE) [Xu 2010]; p66/p51 heterodimer formation through protease cleavage. Although p51 provides RT with essential structural and conformational stability, p66 is the catalytically active subunit and includes the N-terminal polymerase domain (residues 1-321) and C-terminal RNase H domain (residues 441-560), linked by a connection domain [Xu 2010]; subunit p66 structure model with bound dNTP substrate and two catalytic Mg2+ ions, overview [Kirmizialtin 2012]
Molecular weight in Human immunodeficiency virus 1: 51000 Da (1 * 66000 + 1 * 51000, the p66 subunit is composed of a DNA polymerase domain and an RNase H domain, whereas the p51 subunit contains only the polymerase domain) [Abbink 2008]; 66000 Da (1 * 66000 + 1 * 51000, the p66 subunit is composed of a DNA polymerase domain and an RNase H domain, whereas the p51 subunit contains only the polymerase domain) [Abbink 2008]; 51000 Da (1 * 66000 + 1 * 51000 or 2 * 66000 or 2 * 51000) [Konishi 2013]; 66000 Da (1 * 66000 + 1 * 51000 or 2 * 66000 or 2 * 51000) [Konishi 2013]; 51000 Da (1 * 66000 + 1 * 51000, SDS-PAGE) [Xu 2010]; 66000 Da (1 * 66000 + 1 * 51000, SDS-PAGE) [Xu 2010]
pH optimum in Human immunodeficiency virus 1: 7.8 (assay at) [Lu 2010, Xu 2010]; 8.3 (assay at) [Konishi 2013]; 7.5 (assay at) [Herman 2012]
Temperature optimum in Human immunodeficiency virus 1: 37 °C (assay at) [Lu 2010, Herman 2012, Xu 2010]; 25-37 °C (assay at) [Konishi 2013]
Organic solvents in Human immunodeficiency virus 1: DMSO (50% loss of activity at 15% v/v, inactivation at 25% v/v) [Konishi 2013]; formamide (HIV-1 RT has low susceptibility to formamide, stable up to 15% v/v, inactivation at 25% v/v) [Konishi 2013]
Crystal structure in Human immunodeficiency virus 1: in complex with inhibitor TMC278, hanging drop vapour diffusion method, using 9% to 12% PEG 8000, 50 mM imidazole pH 6.0-6.8, 10 mM spermine, 15 mM MgSO4 and 100 mM ammonium sulfate [Bauman 2008]; molecular modeling of complexes with inhibitors, e.g. 6-([2-[(4-cyanophenyl)amino]pyrimidin-4-yl]amino)-5,7-dimethylnaphthalene-2-carbonitrile, 6-([4-[(4-cyanophenyl)amino]-1,3,5-triazin-2-yl]amino)-5,7-dimethylnaphthalene-2-carbonitrile [Lee 2015]; molecular docking of inhibitor emetine [Chaves Valadao 2015]; the development of a modified DNA aptamer that binds HIV-1 reverse transcriptase (RT) with ultra-high affinity enables the X-ray structure determination of an HIV-1 RT-DNA complex to 2.3 A resolution without the need for an antibody Fab fragment or RT-DNA crosslinking. The 38-mer hairpin-DNA aptamer has a 15 base-pair duplex, a three-deoxythymidine hairpin loop, and a five-nucleotide 5'-overhang. The aptamer binds RT in a template-primer configuration with the 3'-end positioned at the polymerase active site and has 2'-O-methyl modificationsat the second and fourth duplex template nucleotides that interact with the p66 fingers and palm subdomains. This structure represents the highest resolution RT-nucleic acid structure to date. The RT-aptamer complex is catalytically active and can serve as a platform for studying fundamental RT mechanisms and for development of anti-HIV inhibitors through fragment screening and other approaches [Miller 2016]
Cloning in Human immunodeficiency virus 1: cloned from a new HIV-1 group O isolate from Spain and expressed in Escherichia coli [Quinones-Mateu 1997]; expression of wild-type enzyme and mutant enzymes I132A, I132M, I135A, I135M, N136A, N137A, E138A, E138K, T139A, T139V or P140A in Escherichia coli [Nissley 2007]; variants of p66 subunit of reverse transcriptase containing meta-Tyr, nor-Tyr, aminomethyl-Phe, and 1-naphthyl-Tyr and 2-naphthyl-Tyr are produced in an Escherichia coli coupled transcription/translation system. Mutant p66 subunits are reconstituted with wild-type p51 subunit of reverse transcriptase [Klarmann 2007]; expressed in Escherichia coli BL21 cells [Bauman 2008]; expression of untagged or C-terminally intein- and biotin-tagged enzyme in Escherichia coli strain BL21 (DE3) [Lu 2010]; expression of N-terminally His6-tagged HIV-1 group M and O RT subunits p51 and p66 in Escherichia coli strain BL21(DE3) [Konishi 2013]; expression of N-terminal His6-tagged p66/p66 homodimer HIV-1 RT in Escherichia coli strain BL21 (DE3) [Kennedy 2010]; recombinant expression of HIV-1 RTp66/p51 heterodimers, expression of RTp66 subunit in Escherichia coli strain M15 in the absence of HIV-1 protease. The lack of protease allows for the expression of RTp66 without a subsequent cleavage to generate RTp51 [Marko 2013]; recombinant expression of His-tagged subtype B HIV-1 reverse transcriptase in Escherichia coli strain M15 [Xu 2010]; recombinant expression of His-tagged subtype C HIV-1 reverse transcriptase in Escherichia coli strain M15 [Xu 2010]; expression in Escherichia coli [Permanasari 2015]
Purification in Human immunodeficiency virus 1: cloned from a new HIV-1 group O isolate from Spain and expressed in Escherichia coli [Quinones-Mateu 1997]; wild-type and 3'-azido-3'-deoxythymidine resistant strain D67N/K70R/T215Y/K219Q, expression in Escherichia coli [Kerr 1997]; variants of p66 subunit of reverse transcriptase containing meta-Tyr, nor-Tyr, aminomethyl-Phe, and 1-naphthyl-Tyr and 2-naphthyl-Tyr are produced in an Escherichia coli coupled transcription/translation system. Mutant p66 subunits are reconstituted with wild-type p51 subunit of reverse transcriptase and purified [Klarmann 2007]; Mono Q column chromatography [Bauman 2008]; purification method development, one-step purification 157fold using an affinity column prepared by conjugating an RNase H specific inhibitor with NHS-activated resin, washing with Mn2+, and elution with EDTA, or purification using a C-terminal intein and a biotin tag for avidin affinty chromatography, followed by reductive cleavage of the Mxe intein, overview. Purification of recombinant enzyme from Escherichia coli strain BL21 (DE3). RNase inhibitors have a greater affinity for the RNase H active site in the presence of Mn2+ than in the presence of Mg2+ [Lu 2010]; recombinant N-terminally His6-tagged HIV-1 group M and O RT subunits p51 and p66 from Escherichia coli strain BL21(DE3) by ammonium sulfate fractionation, dialysis, anion exchange and nickel affinity chromatography [Konishi 2013]; recombinant N-terminal His6-tagged p66/p66 homodimer HIV-1 RT from Escherichia coli strain BL21 (DE3) by nickel affinity, anion exchange, and cation exchange chromatography [Kennedy 2010]; recombinant His-tagged subtype B HIV-1 reverse transcriptase in heterodimeric form from Escherichia coli strain M15 by metal affinity chromatography and ion exchange chromatography to homogeneity [Xu 2010]; recombinant His-tagged subtype C HIV-1 reverse transcriptase in heterodimeric form from Escherichia coli strain M15 by metal affinity chromatography and ion exchange chromatography to homogeneity [Xu 2010]
Application in Human immunodeficiency virus 1: medicine (the recombinant group O enzyme should be useful for studies aimed at discovering and designing drugs directed towards group O isolates of HIV-1) [Quinones-Mateu 1997]; medicine (the modified vector system harboring the viral DNA polymerase mutant with reduced dNTP binding affinity can be a potential gene delivery system for the specific transduction of cells with high dNTP concentrations, such as tumor cells.The identification and use of unique cellular and virological factors essential for the specificity of viral based vectors can contribute to the development of safe and effective gene delivery tools) [Jamburuthugoda 2006]; medicine (combination therapy consisting of nucleoside reverse-transcriptase together with non-nucleoside reverse-transcriptase inhibitors or protease inhibitors leads to a suppression of viral replication) [Behrens 2008]; drug development (the enzyme is a drug target) [Esposito 2011]; drug development (the enzyme is a primary target in the development of antiviral agents against HIV-1) [Lu 2010]; drug development (HIV-1 reverse transcriptase is a major target of antiviral therapy) [Xu 2010]; medicine (HIV-1 reverse transcriptase is a major target of antiviral therapy) [Xu 2010]; drug development (characterization, and lead optimization of 7-azaindole non-nucleoside HIV-1 reverse transcriptase inhibitors) [Stanton 2016]
Names used in Human immunodeficiency virus 1: SS RT [Matamoros 2005]; HIV-1 RT [Radzio 2005, Goldschmidt 2006, Esposito 2011, Marko 2013, Cheng 2011, Herman 2012, Xu 2010]; p66 RT [Klarmann 2007]; Pol [Arora 2008]; reverse transcriptase [Arora 2008, Affandi 2008, Aquino-Garcia 2008, Artan 2008, Boojamra 2008, Antunes 2008, Anderson 2008a, Borras-Blasco 2008, Almerico 2008, Anderson 2008b, Bauman 2008, Konishi 2013, Oz-Gleenberg 2012, De Wit 2019, Kang 2019, Wang 2020, Miller 2016]; reverse-transcriptase [Behrens 2008]; telomerase reverse transcriptase [Baldanti 2008]; TERT [Baldanti 2008]; RNA dependent DNA polymerase [Lee 2008]; reverse transcriptase (exhibits DNA polymerase activity and RNase H activity) [Basu 2008]; Gag-Pol (reverse transcriptase precursor) [Abbink 2008]; reverse transcriptase (reverse transcriptase is synthesized as part of the Gag-Pol precursor protein, which is cleaved by the virally encoded protease into the structural proteins and the replication enzymes reverse transcriptase, protease, and integrase) [Abbink 2008]; DNA polymerase [Esposito 2011]; HIV-1 reverse transcriptase [Esposito 2011, Lu 2010, Ma 2013, Marko 2013, Kennedy-Smith 2010, Cheng 2011, Xu 2010]; HIV-1 R [Lu 2010]; human immunodeficiency virus type 1 reverse transcriptase [Lu 2010, Konishi 2013]; HIV-1 M RT [Konishi 2013]; HIV-1 O RT [Konishi 2013]; RT [Konishi 2013]; HIV reverse transcriptase [Kirby 2011]; HIV-reverse transcriptase [Kirmizialtin 2012]; HIV-RT [Kirmizialtin 2012]

References:
[Quinones-Mateu 1997] Quinones-Mateu, M.E.; Soriano, V.; Domingo, E.; Menendez-Arias, L. Characterization of the reverse transcriptase of a human immunodeficiency virus type 1 group O isolate (1997), Virology, 236, 364-373.
[Kaushik 1997] Kaushik, N.; Harris, D.; Rege, N.; Modak, M.J.; Yadav, P.N.S.; Pandey, V.N. Role of glutamine 151 of human immunodeficiency virus type-1 reverse transcriptase in RNA-directed DNA synthesis (1997), Biochemistry, 36, 14430-14438.
[Kerr 1997] Kerr, S.G.; Anderson, K.S. Pre-steady-state kinetic characterization of wild type and 3'-azido-3'-deoxythymidine (AZT) resistant human immunodeficiency virus type 1 reverse transcriptase: implication of RNA directed DNA polymerization in the mechanism of AZT resistance (1997), Biochemistry, 36, 14064-14070.
[Cases-Gonzalez 2005] Cases-Gonzalez, C.E.; Menendez-Arias, L. Nucleotide specificity of HIV-1 reverse transcriptases with amino acid substitutions affecting Ala-114 (2005), Biochem. J., 387, 221-229.
[Jamburuthugoda 2005] Jamburuthugoda, V.K.; Guo, D.; Wedekind, J.E.; Kim, B. Kinetic evidence for interaction of Human immunodeficiency virus type 1 reverse transcriptase with the 3'-OH of the incoming dTTP substrate (2005), Biochemistry, 44, 10635-10643.
[Deval 2004] Deval, J.; Navarro, J.M.; Selmi, B.; Courcambeck, J.; Boretto, J.; Halfon, P.; Garrido-Urbani, S.; Sire, J.; Canard, B. A loss of viral replicative capacity correlates with altered DNA polymerization kinetics by the human immunodeficiency virus reverse transcriptase bearing the K65R and L74V dideoxynucleoside resistance substitutions (2004), J. Biol. Chem., 279, 25489-25496.
[Matamoros 2005] Matamoros, T.; Deval, J.; Guerreiro, C.; Mulard, L.; Canard, B.; Menendez-Arias, L. Suppression of multidrug-resistant HIV-1 reverse transcriptase primer unblocking activity by alpha-phosphate-modified thymidine analogues (2005), J. Mol. Biol., 349, 451-463.
[Radzio 2005] Radzio, J.; Sluis-Cremer, N. Stereo-selectivity of HIV-1 reverse transcriptase toward isomers of thymidine-5'-O-1-thiotriphosphate (2005), Protein Sci., 14, 1929-1933.
[Hang 2007] Hang, J.Q.; Li, Y.; Yang, Y.; Cammack, N.; Mirzadegan, T.; Klumpp, K. Substrate-dependent inhibition or stimulation of HIV RNase H activity by non-nucleoside reverse transcriptase inhibitors (NNRTIs) (2007), Biochem. Biophys. Res. Commun., 352, 341-350.
[Nissley 2007] Nissley, D.V.; Radzio, J.; Ambrose, Z.; Sheen, C.W.; Hamamouch, N.; Moore, K.L.; Tachedjian, G.; Sluis-Cremer, N. Characterization of novel non-nucleoside reverse transcriptase (RT) inhibitor resistance mutations at residues 132 and 135 in the 51 kDa subunit of HIV-1 RT (2007), Biochem. J., 404, 151-157.
[Klarmann 2007] Klarmann, G.J.; Eisenhauer, B.M.; Zhang, Y.; Gotte, M.; Pata, J.D.; Chatterjee, D.K.; Hecht, S.M.; Le Grice, S.F. Investigating the "steric gate" of human immunodeficiency virus type 1 (HIV-1) reverse transcriptase by targeted insertion of unnatural amino acids (2007), Biochemistry, 46, 2118-2126.
[Jamburuthugoda 2006] Jamburuthugoda, V.K.; Chugh, P.; Kim, B. Modification of human immunodeficiency virus type 1 reverse transcriptase to target cells with elevated cellular dNTP concentrations (2006), J. Biol. Chem., 281, 13388-13395.
[Goldschmidt 2006] Goldschmidt, V.; Didierjean, J.; Ehresmann, B.; Ehresmann, C.; Isel, C.; Marquet, R. Mg2+ dependency of HIV-1 reverse transcription, inhibition by nucleoside analogues and resistance (2006), Nucleic Acids Res., 34, 42-52.
[Arora 2008] Arora, S.K.; Gupta, S.; Toor, J.S.; Singla, A. Drug resistance-associated genotypic alterations in the pol gene of HIV type 1 isolates in ART-naive individuals in North India (2008), AIDS Res. Hum. Retroviruses, 24, 125-130.
[Affandi 2008] Affandi, J.S.; Price, P.; Imran, D.; Yunihastuti, E.; Djauzi, S.; Cherry, C.L. Can we predict neuropathy risk before stavudine prescription in a resource-limited setting? (2008), AIDS Res. Hum. Retroviruses, 24, 1281-1284.
[Aquino-Garcia 2008] Aquino-Garcia, S.I.; Rivas, M.A.; Ceballos-Salobrena, A.; Acosta-Gio, A.E.; Gaitan-Cepeda, L.A. Short communication: oral lesions in HIV/AIDS patients undergoing HAART including efavirenz (2008), AIDS Res. Hum. Retroviruses, 24, 815-820.
[Artan 2008] Artan, M.; Li, Y.; Karadeniz, F.; Lee, S.H.; Kim, M.M.; Kim, S.K. Anti-HIV-1 activity of phloroglucinol derivative, 6,6-bieckol, from Ecklonia cava (2008), Bioorg. Med. Chem., 16, 7921-7926.
[Boojamra 2008] Boojamra, C.G.; Mackman, R.L.; Markevitch, D.Y.; Prasad, V.; Ray, A.S.; Douglas, J.; Grant, D.; Kim, C.U.; Cihlar, T. Synthesis and anti-HIV activity of GS-9148 (2-Fd4AP), a novel nucleoside phosphonate HIV reverse transcriptase inhibitor (2008), Bioorg. Med. Chem. Lett., 18, 1120-1123.
[Antunes 2008] Antunes, A.M.; Duarte, M.P.; Santos, P.P.; Gamboa da Costa, G.; Heinze, T.M.; Beland, F.A.; Marques, M.M. Synthesis and characterization of DNA adducts from the HIV reverse transcriptase inhibitor nevirapine (2008), Chem. Res. Toxicol., 21, 1443-1456.
[Anderson 2008a] Anderson, A.M.; Lennox, J.L. Antiretroviral therapy: when to start and which drugs to use (2008), Curr. Infect. Dis. Rep., 10, 332-339.
[Behrens 2008] Behrens, G.M. Treatment options for lipodystrophy in HIV-positive patients (2008), Expert. Opin. Pharmacother., 9, 39-52.
[Borras-Blasco 2008] Borras-Blasco, J.; Navarro-Ruiz, A.; Borras, C.; Castera, E. Adverse cutaneous reactions associated with the newest antiretroviral drugs in patients with human immunodeficiency virus infection (2008), J. Antimicrob. Chemother., 62, 879-888.
[Almerico 2008] Almerico, A.M.; Tutone, M.; Lauria, A. Docking and multivariate methods to explore HIV-1 drug-resistance: a comparative analysis (2008), J. Comput. Aided Mol. Des., 22, 287-297.
[Baldanti 2008] Baldanti, F.; Paolucci, S.; Ravasi, G.; Maccabruni, A.; Moriggia, A.; Barbarini, G.; Maserati, R. Changes in circulation of B and non-B HIV strains: spotlight on a reference centre for infectious diseases in Northern Italy (2008), J. Med. Virol., 80, 947-952.
[Anderson 2008b] Anderson, J.L.; Campbell, E.M.; Figueiredo, A.; Hope, T.J. Heat shock perturbs TRIM5alpha restriction of human immunodeficiency virus type 1 (2008), J. Virol., 82, 2575-2579.
[Bauman 2008] Bauman, J.D.; Das, K.; Ho, W.C.; Baweja, M.; Himmel, D.M.; Clark, A.D.; Oren, D.A.; Boyer, P.L.; Hughes, S.H.; Shatkin, A.J.; Arnold, E. Crystal engineering of HIV-1 reverse transcriptase for structure-based drug design (2008), Nucleic Acids Res., 36, 5083-5092.
[Lee 2008] Lee, J.S.; Hattori, M.; Kim, J. Inhibition of HIV-1 protease and RNase H of HIV-1 reverse transcriptase activities by long chain phenols from the sarcotestas of Ginkgo biloba (2008), Planta Med., 74, 532-534.
[Basu 2008] Basu, V.P.; Song, M.; Gao, L.; Rigby, S.T.; Hanson, M.N.; Bambara, R.A. Strand transfer events during HIV-1 reverse transcription (2008), Virus Res., 134, 19-38.
[Abbink 2008] Abbink, T.E.; Berkhout, B. HIV-1 reverse transcription initiation: a potential target for novel antivirals? (2008), Virus Res., 134, 4-18.
[Esposito 2011] Esposito, F.; Kharlamova, T.; Distinto, S.; Zinzula, L.; Cheng, Y.C.; Dutschman, G.; Floris, G.; Markt, P.; Corona, A.; Tramontano, E. Alizarine derivatives as new dual inhibitors of the HIV-1 reverse transcriptase-associated DNA polymerase and RNase H activities effective also on the RNase H activity of non-nucleoside resistant reverse transcriptases (2011), FEBS J., 278, 1444-1457.
[Lu 2010] Lu, M.; Ngo, W.; Mei, Y.; Munshi, V.; Burlein, C.; Loughran, M.; Williams, P.; Hazuda, D.; Miller, M.; Grobler, J.; Diamond, T.; Lai, M. Purification of untagged HIV-1 reverse transcriptase by affinity chromatography (2010), Protein Expr. Purif., 71, 231-239.
[Ma 2013] Ma, X.; Liu, D.; Tang, H.; Wang, Y.; Wu, T.; Li, Y.; Yang, J.; Yang, J.; Sun, S.; Zhang, F. Purification and characterization of a novel antifungal protein with antiproliferation and anti-HIV-1 reverse transcriptase activities from Peganum harmala seeds (2013), Acta Biochim. Biophys. Sin. (Shanghai), 45, 87-94.
[Konishi 2013] Konishi, A.; Shinomura, M.; Yasukawa, K. Enzymatic characterization of human immunodeficiency virus type 1 reverse transcriptase for use in cDNA synthesis (2013), Appl. Biochem. Biotechnol., 169, 77-87.
[Kim 2012] Kim, J.; Wang, L.; Li, Y.; Becnel, K.D.; Frey, K.M.; Garforth, S.J.; Prasad, V.R.; Schinazi, R.F.; Liotta, D.C.; Anderson, K.S. Pre-steady state kinetic analysis of cyclobutyl derivatives of 2-deoxyadenosine 5-triphosphate as inhibitors of HIV-1 reverse transcriptase (2012), Bioorg. Med. Chem. Lett., 22, 4064-4067.
[Kirby 2011] Kirby, K.A.; Singh, K.; Michailidis, E.; Marchand, B.; Kodama, E.N.; Ashida, N.; Mitsuya, H.; Parniak, M.A.; Sarafianos, S.G. The sugar ring conformation of 4-ethynyl-2-fluoro-2-deoxyadenosine and its recognition by the polymerase active site of HIV reverse transcriptase (2011), Cell. Mol. Biol. (Noisy-le-grand), 57, 40-46.
[Oz-Gleenberg 2012] Oz-Gleenberg, I.; Herzig, E.; Voronin, N.; Hizi, A. Substrate variations that affect the nucleic acid clamp activity of reverse transcriptases (2012), FEBS J., 279, 1894-1903.
[Kennedy 2010] Kennedy, E.M.; Gavegnano, C.; Nguyen, L.; Slater, R.; Lucas, A.; Fromentin, E.; Schinazi, R.F.; Kim, B. Ribonucleoside triphosphates as substrate of human immunodeficiency virus type 1 reverse transcriptase in human macrophages (2010), J. Biol. Chem., 285, 39380-39391.
[Marko 2013] Marko, R.A.; Liu, H.W.; Ablenas, C.J.; Ehteshami, M.; Goette, M.; Cosa, G. Binding kinetics and affinities of heterodimeric versus homodimeric HIV-1 reverse transcriptase on DNA-DNA substrates at the single-molecule level (2013), J. Phys. Chem. B, 117, 4560-4567.
[Kennedy-Smith 2010] Kennedy-Smith, J.; Arora, N.; Billedeau, J.; Fretland, J.; Hang, J.; Heilek, G.; Harris, S.; Hirschfeld, D.; Javanbakht, H.; Li, Y.; Liang, W.; Roetz, R.; Smith, M.; Su, G.; Suh, J.; Villasenor, A.; Wu, J.; Yasuda, D.; Klumpp, K.; Sweeney, Z. Synthesis and biological activity of new pyridone diaryl ether non-nucleoside inhibitors of HIV-1 reverse transcriptase (2010), MedChemComm, 1, 79-83.
[Cheng 2011] Cheng, P.; Gu, Q.; Liu, W.; Zou, J.F.; Ou, Y.Y.; Luo, Z.Y.; Zeng, J.G. Synthesis of quinolin-2-one alkaloid derivatives and their inhibitory activities against HIV-1 reverse transcriptase (2011), Molecules, 16, 7649-7661.
[Herman 2012] Herman, B.D.; Schinazi, R.F.; Zhang, H.W.; Nettles, J.H.; Stanton, R.; Detorio, M.; Obikhod, A.; Pradere, U.; Coats, S.J.; Mellors, J.W.; Sluis-Cremer, N. Substrate mimicry: HIV-1 reverse transcriptase recognizes 6-modified-3'-azido-2',3'-dideoxyguanosine-5'-triphosphates as adenosine analogs (2012), Nucleic Acids Res., 40, 381-390.
[Xu 2010] Xu, H.T.; Quan, Y.; Asahchop, E.; Oliveira, M.; Moisi, D.; Wainberg, M.A. Comparative biochemical analysis of recombinant reverse transcriptase enzymes of HIV-1 subtype B and subtype C (2010), Retrovirology, 7, 80.
[Kirmizialtin 2012] Kirmizialtin, S.; Nguyen, V.; Johnson, K.; Elber, R. How conformational dynamics of DNA polymerase select correct substrates: experiments and simulations (2012), Structure, 20, 618-627.
[Muchiri 2013] Muchiri, J.M.; Li, D.; Dykes, C.; Bambara, R.A. Efavirenz stimulates HIV-1 reverse transcriptase RNase H activity by a mechanism involving increased substrate binding and secondary cleavage activity (2013), Biochemistry, 52, 4981-4990.
[Lee 2015] Lee, W.G.; Frey, K.M.; Gallardo-Macias, R.; Spasov, K.A.; Chan, A.H.; Anderson, K.S.; Jorgensen, W.L. Discovery and crystallography of bicyclic arylaminoazines as potent inhibitors of HIV-1 reverse transcriptase (2015), Bioorg. Med. Chem. Lett., 25, 4824-4827.
[Permanasari 2015] Permanasari, E.D.; Yasukawa, K.; Kanaya, S. Enzymatic activities of RNase H domains of HIV-1 reverse transcriptase with substrate binding domains of bacterial RNases H1 and H2 (2015), Mol. Biotechnol., 57, 526-538.
[Chaves Valadao 2015] Chaves Valadao, A.L.; Abreu, C.M.; Dias, J.Z.; Arantes, P.; Verli, H.; Tanuri, A.; de Aguiar, R.S. Natural plant alkaloid (emetine) inhibits HIV-1 replication by interfering with reverse transcriptase activity (2015), Molecules, 20, 11474-11489.
[Stanton 2016] Stanton, R.A.; Lu, X.; Detorio, M.; Montero, C.; Hammond, E.T.; Ehteshami, M.; Domaoal, R.A.; Nettles, J.H.; Feraud, M.; Schinazi, R.F. Discovery, characterization, and lead optimization of 7-azaindole non-nucleoside HIV-1 reverse transcriptase inhibitors (2016), Bioorg. Med. Chem. Lett., 26, 4101-4105 .
[De Wit 2019] De Wit, F.; Pillalamarri, S.R.; Sebastian-Martin, A.; Venkatesham, A.; Van Aerschot, A.; Debyser, Z. Design of reverse transcriptase-specific nucleosides to visualize early steps of HIV-1 replication by click labeling (2019), J. Biol. Chem., 294, 11863-11875 .
[Kang 2019] Kang, D.; Zhang, H.; Wang, Z.; Zhao, T.; Ginex, T.; Luque, F.J.; Yang, Y.; Wu, G.; Feng, D.; Wei, F.; Zhang, J.; De Clercq, E.; Pannecouque, C.; Chen, C.H.; Lee, K.H.; Murugan, N.A.; Steitz, T.A.; Zhan, P.; Liu, X. Identification of dihydrofuro[3,4-d]pyrimidine derivatives as novel HIV-1 non-nucleoside reverse transcriptase inhibitors with promising antiviral activities and desirable physicochemical properties (2019), J. Med. Chem., 62, 1484-1501 .
[Wang 2020] Wang, H.; Huang, N.; Dangerfield, T.; Johnson, K.A.; Gao, J.; Elber, R. Exploring the reaction mechanism of HIV reverse transcriptase with a nucleotide substrate (2020), J. Phys. Chem. B, 124, 4270-4283 .
[Miller 2016] Miller, M.; Tuske, S.; Das, K.; DeStefano, J.; Arnold, E. Structure of HIV-1 reverse transcriptase bound to a novel 38-mer hairpin template-primer DNA aptamer (2016), Protein Sci., 25, 46-55 .